MNXR156195: Electron transfer flavoprotein-ubiquinone oxidoreductase

Reaction: ubiquinol-9 + FAD = FADH2 + ubiquinone-9 + 2 H(+)
Mass and charge balanced.

The same reaction in each source database:
- BiGG ETFQO_m (Electron transfer flavoprotein-ubiquinone oxidoreductase): Flavin adenine dinucleotide oxidized + Ubiquinol-9 = Flavin adenine dinucleotide reduced + Ubiquinone-9
